MNXR201121: reaction in the MetaNetX namespace

Reaction: reduced [NADPH--hemoprotein reductase] (MNXM1090405) + 6-methoxycoumarin (MNXM1129900) + O2 (MNXM735438) = oxidized [NADPH--hemoprotein reductase] (MNXM1090406) + scopoletin (MNXM3357) + H2O (WATER)
Not balanced or not checked.
Compounds:
- reduced [NADPH--hemoprotein reductase] (MNXM1090405; rheaG:11964)
- 6-methoxycoumarin (MNXM1129900; chebi:178005), C10H8O3, charge 0, SMILES COC1=CC=C2OC(=O)C=CC2=C1
- O2 (MNXM735438; chebi:15379), O2, charge 0, SMILES O=O
- oxidized [NADPH--hemoprotein reductase] (MNXM1090406; rheaG:11965)
- scopoletin (MNXM3357; chebi:17488), C10H8O4, charge 0, SMILES COC1=C(O)C=C2OC(=O)C=CC2=C1
- H2O (WATER; mnx:WATER), H2O, charge 0, SMILES [H]O[H]

The same reaction in each source database:
- Rhea 68564: 6-methoxycoumarin + reduced [NADPH--hemoprotein reductase] + O2 = scopoletin + oxidized [NADPH--hemoprotein reductase] + H2O + H(+)
